Pathway: LPS lipid A biosynthesis
Organism: Legionella pneumophila (strain Corby)

Class: Bacterial outer membrane biogenesis

Member: Bifunctional protein GlmU, gene glmU (LPC_3161), UniProt A5II48, EC 2.7.7.23, 2.3.1.157
  alpha-D-glucosamine 1-phosphate + acetyl-CoA = N-acetyl-alpha-D-glucosamine 1-phosphate + CoA + H(+) [RHEA:13725]
  N-acetyl-alpha-D-glucosamine 1-phosphate + UTP + H(+) = UDP-N-acetyl-alpha-D-glucosamine + diphosphate [RHEA:13509]
  Cofactors: Mg(2+)
  Location: Cytoplasm
  Function: Catalyzes the last two sequential reactions in the de novo biosynthetic pathway for UDP-N-acetylglucosamine (UDP-GlcNAc). The C-terminal domain catalyzes the transfer of acetyl group from acetyl coenzyme A to glucosamine-1-phosphate (GlcN-1-P) to produce N-acetylglucosamine-1-phosphate (GlcNAc-1-P), which is converted into UDP-GlcNAc by the transfer of uridine 5-monophosphate (from uridine 5-triphosphate), a reaction catalyzed by the N-terminal domain.
  Evidence for the pathway: by sequence model
